MNXR113926: (2E,6E)-farnesyl diphosphate lyase (cyclizing, (+)-thujopsene-forming)

Reaction: diphosphate (MNXM11) + (+)-thujopsene (MNXM5346) = (2E,6E)-farnesyl diphosphate (MNXM1363833)
Mass and charge balanced.
EC numbers: 4.2.3.79 (thujopsene synthase)

The same reaction in each source database:
- KEGG R10599 ((2E,6E)-farnesyl diphosphate lyase (cyclizing, (+)-thujopsene-forming)): trans,trans-Farnesyl diphosphate <=> (+)-Thujopsene + Diphosphate
- MetaCyc RXN-8418: (2E,6E)-farnesyl diphosphate => (+)-thujopsene + diphosphate
- Rhea 30375: (2E,6E)-farnesyl diphosphate = (+)-thujopsene + diphosphate
- ModelSEED rxn24911 (thujopsene synthase; (2E,6E)-farnesyl diphosphate lyase (cyclizing, (+)-thujopsene-forming); RXN-8418.c): Farnesyldiphosphate = PPi + H+ + (+)-thujopsene
